TRNA-queuosine biosynthesis in Shewanella sp. (strain W3-18-1)

Class: tRNA modification

Member: S-adenosylmethionine:tRNA ribosyltransferase-isomerase, gene queA (Sputw3181_1523), UniProt A1RI66, EC 2.4.99.17
  7-aminomethyl-7-carbaguanosine(34) in tRNA + S-adenosyl-L-methionine = epoxyqueuosine(34) in tRNA + adenine + L-methionine + 2 H(+) [RHEA:32155]
  Location: Cytoplasm
  Function: Transfers and isomerizes the ribose moiety from AdoMet to the 7-aminomethyl group of 7-deazaguanine (preQ1-tRNA) to give epoxyqueuosine (oQ-tRNA).
  Evidence for the pathway: by sequence model
Member: Queuine tRNA-ribosyltransferase, gene tgt (Sputw3181_1524), UniProt A1RI67, EC 2.4.2.29
  7-aminomethyl-7-carbaguanine + guanosine(34) in tRNA = 7-aminomethyl-7-carbaguanosine(34) in tRNA + guanine [RHEA:24104]
  Cofactors: Zn(2+)
  Evidence for the pathway: by sequence model
